MNXR139935: glycerophospholipid acyltransferase (CoA-dependent)

Reaction: a 1-alkyl-2-lyso-sn-glycero-3-phosphocholine (MNXM727574) + a plasmanylethanolamine (MNXM730994) = a plasmanylcholine (MNXM731268) + a 1-alkyl-2-lyso-sn-glycero-3-phosphoethanolamine (MNXM734124)
Not balanced or not checked.
EC numbers: 2.3.1.148 (glycerophospholipid acyltransferase (CoA-dependent))

The same reaction in each source database:
- MetaCyc 2.3.1.148-RXN: a 1-alkyl-2-lyso-sn-glycero-3-phosphoethanolamine + a plasmanylcholine = a plasmanylethanolamine + a 1-alkyl-2-lyso-sn-glycero-3-phosphocholine
